# NADH:ubiquinone oxidoreductase
KEGG reaction R11945

Equation
Ubiquinone + NADH + H+ + 4 H+ <=> Ubiquinol + NAD+ + 4 H+

Compounds
- NAD+ (C00003, C21H28N7O14P2)
- NADH (C00004, C21H29N7O14P2)
- H+ (C00080, H)
- Ubiquinol (C00390, C14H20O4(C5H8)n)
- Ubiquinone (C00399, C14H18O4(C5H8)n)

Substrate-product pairs
- Ubiquinol / Ubiquinone (RC00061)

Pathways
- Metabolic pathways (map01100)

Modules
- NADH:ubiquinone oxidoreductase, mitochondria (M00142)
- NADH dehydrogenase (ubiquinone) Fe-S protein/flavoprotein complex, mitochondria (M00143)
- NADH:quinone oxidoreductase, prokaryotes (M00144)
- NAD(P)H:quinone oxidoreductase, chloroplasts and cyanobacteria (M00145)
- NADH dehydrogenase (ubiquinone) 1 alpha subcomplex (M00146)
- NADH dehydrogenase (ubiquinone) 1 beta subcomplex (M00147)

Enzymes
- NADH:ubiquinone reductase (H+-translocating) (EC 7.1.1.2)

Orthologs
- NADH-quinone oxidoreductase subunit A (nuoA, K00330): E. coli nuoA
- NADH-quinone oxidoreductase subunit B (nuoB, K00331): E. coli nuoB
- NADH-quinone oxidoreductase subunit C (nuoC, K00332)
- NADH-quinone oxidoreductase subunit D (nuoD, K00333)
- NADH-quinone oxidoreductase subunit E (nuoE, K00334): E. coli nuoE
- NADH-quinone oxidoreductase subunit F (nuoF, K00335): E. coli nuoF
- NADH-quinone oxidoreductase subunit G (nuoG, K00336): E. coli nuoG
- NADH-quinone oxidoreductase subunit H (nuoH, K00337): E. coli nuoH
- NADH-quinone oxidoreductase subunit I (nuoI, K00338): E. coli nuoI
- NADH-quinone oxidoreductase subunit J (nuoJ, K00339): E. coli nuoJ
- NADH-quinone oxidoreductase subunit K (nuoK, K00340): E. coli nuoK
- NADH-quinone oxidoreductase subunit L (nuoL, K00341): E. coli nuoL
- NADH-quinone oxidoreductase subunit M (nuoM, K00342): E. coli nuoM
- NADH-quinone oxidoreductase subunit N (nuoN, K00343): E. coli nuoN
- NADH-ubiquinone oxidoreductase chain 1 (ND1, K03878): human MT-ND1; Arabidopsis AT2G07785, nad1
- NADH-ubiquinone oxidoreductase chain 2 (ND2, K03879): human MT-ND2; Arabidopsis AT2G07689, nad2
- NADH-ubiquinone oxidoreductase chain 3 (ND3, K03880): human MT-ND3; Arabidopsis AT2G07751, nad3
- NADH-ubiquinone oxidoreductase chain 4 (ND4, K03881): human MT-ND4; Arabidopsis nad4
- NADH-ubiquinone oxidoreductase chain 4L (ND4L, K03882): human MT-ND4L; Arabidopsis nad4L
- NADH-ubiquinone oxidoreductase chain 5 (ND5, K03883): human MT-ND5; Arabidopsis nad5
- NADH-ubiquinone oxidoreductase chain 6 (ND6, K03884): human MT-ND6; Arabidopsis nad6
- NADH dehydrogenase (ubiquinone) Fe-S protein 1 (NDUFS1, K03934): human NDUFS1; Arabidopsis EMB1467
- NADH dehydrogenase (ubiquinone) Fe-S protein 2 (NDUFS2, K03935): human NDUFS2; Arabidopsis nad7
- NADH dehydrogenase (ubiquinone) Fe-S protein 3 (NDUFS3, K03936): human NDUFS3; Arabidopsis nad9
- NADH dehydrogenase (ubiquinone) Fe-S protein 7 (NDUFS7, K03940): human NDUFS7; Arabidopsis AT5G11770
- NADH dehydrogenase (ubiquinone) Fe-S protein 8 (NDUFS8, K03941): human NDUFS8; Arabidopsis AT1G16700, AT1G79010
- NADH dehydrogenase (ubiquinone) flavoprotein 1 (NDUFV1, K03942): human NDUFV1; Arabidopsis CI51
- NADH dehydrogenase (ubiquinone) flavoprotein 2 (NDUFV2, K03943): human NDUFV2; Arabidopsis AT4G02580
- NAD(P)H-quinone oxidoreductase subunit 1 (ndhA, K05572): Arabidopsis ndhA
- NAD(P)H-quinone oxidoreductase subunit 2 (ndhB, K05573): Arabidopsis ndhB
- NAD(P)H-quinone oxidoreductase subunit 3 (ndhC, K05574): Arabidopsis ndhC
- NAD(P)H-quinone oxidoreductase subunit 4 (ndhD, K05575): Arabidopsis ndhD
- NAD(P)H-quinone oxidoreductase subunit 4L (ndhE, K05576): Arabidopsis ndhE
- NAD(P)H-quinone oxidoreductase subunit 5 (ndhF, K05577): Arabidopsis ndhF
- NAD(P)H-quinone oxidoreductase subunit 6 (ndhG, K05578): Arabidopsis ndhG
- NAD(P)H-quinone oxidoreductase subunit H (ndhH, K05579): Arabidopsis ndhH
- NAD(P)H-quinone oxidoreductase subunit I (ndhI, K05580): Arabidopsis ndhI
- NAD(P)H-quinone oxidoreductase subunit J (ndhJ, K05581): Arabidopsis ndhJ
- NAD(P)H-quinone oxidoreductase subunit K (ndhK, K05582): Arabidopsis ndhK
- NAD(P)H-quinone oxidoreductase subunit L (ndhL, K05583)
- NAD(P)H-quinone oxidoreductase subunit M (ndhM, K05584)
- NAD(P)H-quinone oxidoreductase subunit N (ndhN, K05585)
- bidirectional [NiFe] hydrogenase diaphorase subunit (hoxE, K05586)
- bidirectional [NiFe] hydrogenase diaphorase subunit (hoxF, K05587)
- bidirectional [NiFe] hydrogenase diaphorase subunit (hoxU, K05588)
- NADH-quinone oxidoreductase subunit C/D (nuoCD, K13378): E. coli nuoC
- NADH-quinone oxidoreductase subunit B/C/D (nuoBCD, K13380)
- NADH-quinone oxidoreductase subunit L/M (nuoLM, K15863)

Comment
- electron transport complex I

Cross-references
- RHEA: 29094
